VPS26A (Homo sapiens): relations recorded in Comparative Toxicogenomics Database
This database curates links between chemicals and genes. Its gene-to-gene pairs are inferred by rule, often only because both genes are linked to the same chemical, so the cited papers may not show a direct effect.

VPS26A changes the state of AHR [PMID 18180859, 27281273, 29724254, 32376357]; AR [PMID 12970580, 24555532, 27281273]; AREG [PMID 22820758, 23159501, 23548138, 27281273]; ATF6 [PMID 19675143, 20554909, 27281273]; BAK1 [PMID 27281273, 28189646]; BCL2L1 [PMID 27281273, 28189646]; BID [PMID 12576300, 17265450, 27281273]; CASP1 [PMID 27281273, 28814068, 30878009, 31313453, 31836503, 33159583 and 2 more]; CASP3 [PMID 16946128, 20554909, 26472149, 26867688, 27187980, 27281273 and 10 more]; CASP9 [PMID 19675143, 26867688, 27281273, 32985769, 34718062]; CCL2 [PMID 10359894, 10919993, 17618502, 20026096, 20801209, 21652769 and 4 more]; CCL5 [PMID 10359894, 10919993, 27281273, 32487172]; CDKN2A [PMID 27281273, 31551408]; CRP [PMID 19675143, 27281273]; CSF2 [PMID 10051702, 10645887, 11694458, 17618502, 19460412, 20801209 and 6 more]; CSF3 [PMID 20026096, 27281273]; CXCL1 [PMID 23638009, 25219656, 27281273, 27377055, 28555929, 31822346]; CXCL8 [PMID 10051702, 10359894, 10919993, 15744755, 17450221, 17618502 and 30 more]; CYP1A1 [PMID 18180859, 27281273, 29724254, 32376357]; DNMT1 [PMID 27281273, 31551408]; DNMT3B [PMID 27281273, 31551408]; EP300 [PMID 17395887, 27281273]; EREG [PMID 27281273, 29703138]; ESR1 [PMID 15253042, 27281273]; EZH2 [PMID 27281273, 31551408].
VPS26A changes the state of FGF2 [PMID 27281273, 31026735]; HSPA1A [PMID 19675143, 27281273]; IFNG [PMID 19159656, 27281273, 28253935, 29202419, 32620109]; IL10 [PMID 17618502, 23638009, 26588473, 27281273, 32620109]; IL13 [PMID 27281273, 32725971, 36549504]; IL17A [PMID 27281273, 31086988, 35670047]; IL18 [PMID 17630318, 27281273]; IL1A [PMID 21818627, 23962744, 27281273, 28341207, 29103985]; IL1B [PMID 15744755, 17618502, 18406506, 18700232, 20026096, 20801209 and 17 more]; IL24 [PMID 27281273, 29703138]; IL4 [PMID 19159656, 23618096, 27281273]; IL5 [PMID 26588473, 27281273, 32725971]; IL6 [PMID 11216681, 15744755, 17301066, 17450221, 17618502, 17630318 and 40 more]; IL7 [PMID 20026096, 27281273]; KDM2A [PMID 27281273, 31551408]; LYZ [PMID 27281273, 31301536]; MMP1 [PMID 19337515, 27281273, 29731195]; MMP2 [PMID 26179980, 27281273, 29559844]; MMP9 [PMID 27281273, 29716632, 35247514]; MUC5AC [PMID 27281273, 29787794]; NFKB1 [PMID 16890772, 27281273]; NOTCH1 [PMID 27281273, 33159583]; PARP1 [PMID 27187980, 27281273, 35303175]; PDGFB [PMID 27281273, 28189646]; PTGS2 [PMID 17395887, 27281273].
VPS26A changes the state of PTK2 [PMID 16946128, 17680010, 19573573, 22273695, 24139157, 26989813 and 2 more]; RELA [PMID 16890772, 21665565, 27281273]; TET1 [PMID 27281273, 31551408]; TGFA [PMID 22820758, 24555532, 27281273]; TGFB1 [PMID 11216681, 15744755, 27281273]; TIMP1 [PMID 27281273, 29716632, 31743964]; TNF [PMID 8886760, 10919993, 15613243, 15744755, 16705808, 17301066 and 26 more]; TSLP [PMID 18049884, 27281273, 31743964]; VEGFA [PMID 17630318, 27281273, 29703138, 31026735].
VPS26A has its expression controlled by FGF2 [PMID 37664457].
VPS26A is affected by 2,4-dibromophenyl 2,4,6-tribromophenyl ether [PMID 31675489]; Bisphenol B [PMID 34186270]; FR900359 [PMID 37730182]; Resveratrol [PMID 23557933]; aflatoxin M1 [PMID 30928695]; benzene [PMID 19162166]; bisphenol A [PMID 25047013, 37567409]; bisphenol F [PMID 34186270]; caffeine [PMID 35688186]; carbamazepine [PMID 25979313]; chloropicrin [PMID 26352163]; cobalt dichloride [PMID 19376846]; copper(II) sulfate [PMID 19549813]; dicrotophos [PMID 28302478]; hydrogen peroxide [PMID 18951874]; ivermectin [PMID 32959892]; methylparaben [PMID 31745603]; perfluorooctanoic acid [PMID 26879310]; sodium arsenite [PMID 30528433]; temozolomide [PMID 31758290]; testosterone [PMID 33359661]; theophylline [PMID 18951874]; valproic acid [PMID 19136453, 23179753, 25979313].